roseopurpurin C biosynthetic gene cluster (FunBGCs FBGC00763)

Organism: Phaeosphaeria sp. HX1035

Genes, in cluster order
- prosJ (WPM83318.1; 2590 aa, -): polyketide synthase ProsJ
- prosK (WPM83319.1; 541 aa, +): cytochrome P450 monooxygenase ProsK
- prosA (WPM83320.1; 503 aa, -): cytochrome P450 monooxygenase ProsA
- prosB (WPM83321.1; 312 aa, +): decarboxylase ProsB
- prosC (WPM83322.1; 354 aa, -): short-chain dehydrogenase/reductase ProsC
- prosD (WPM83323.1; 172 aa, +): epimerase ProsD
- prosG (WPM83324.1; 306 aa, +): cyclin-dependent kinase 2 ProsG
- prosF (WPM83325.1; 401 aa, -): methyltransferase ProsF
- prosH (WPM83326.1; 466 aa, +): transcription factor ProsH
- prosI (WPM83327.1; 576 aa, +): major facilitator superfamily transporter ProsI

References: PMID 37983497